Proline (cpd15140) in ModelSEED biochemistry

formula C5H9NO2, charge 0, mass 114.0; SMILES O=C([O-])C1CCC[NH2+]1; InChIKey ONIBWKKTOPOVIA-UHFFFAOYSA-N

Synonyms: DL-Proline

KEGG C16435

Formed in:
- NADPH + 2 H+ + 1-Pyrroline-5-carboxylate => NADP + Proline (rxn33946, EC 1.5.1.2)
- ADP [inside] + Proline [outside] => ATP [inside] + Proline [inside] (rxn34125)
- ADP [inside] + Proline [inside] => ATP [inside] + Proline [outside] (rxn34126)
Consumed in:
- Proline [outside] <=> L-Proline [inside] (rxn11167)